MNXR181640: alcohol dehydrogenase [NAD(P)+]

Reaction: (E)-isoeugenol (MNXM1368861) + NADP(+) (MNXM5) = (6E)-8-oxogeranial (MNXM1790) + NADPH (MNXM738702)
Not balanced or not checked.
EC numbers: 1.1.1.71 (alcohol dehydrogenase [NAD(P)(+)])

The same reaction in each source database:
- ModelSEED rxn36318 (alcohol dehydrogenase [NAD(P)+]; ALCOHOL-DEHYDROGENASE-NADP+-RXN.c.metaexp.CPD-9978_ISOEUGENOL_NADP_NADPH; alcohol dehydrogenase [NAD(P)]; alcohol:NAD(P)+ oxidoreductase; aldehyde reductase (NADPH/NADH); retinal reductase): NADP + 3 H+ + Isoeugenol = NADPH + 8-Oxogeranial
